Pathway figure: Verified signaling pathways of YWHAZ in HCC
Paper: The role of YWHAZ in cancer: A maze of opportunities and challenges. Yun Gan, et al. J Cancer. 2020;11(8):2252-2264. PMC7052942, F2
Automatic matches of the figure's words to Homo sapiens gene names (unchecked): AXL, SMAD3, YWHAZ, HDAC4, CRYAB, ATG7, CDH1, ATG3

Caption: Verified signaling pathways of YWHAZ in HCC. A. Phosphorylation of Smad3 linker region by Axl/YWHAZ and JNK activates the expression of TGF-β1, leading to HCC invasion and metastasis by TGF-β resistance. Additionally, under hypoxic circumstance, YWHAZ interacts with HIF-1α and enhances HIF-1α protein stability by recruiting HDAC4 and activating PI3K/Akt/NF-кB pathway, then inducing cell migration, invasion and PVTT formation in HCC. B. MiR-375, miR-22 directly targets 3′-UTR of YWHAZ mRNA to inhibit YWHAZ expression. YWHAZ can induce autophagy by ATG3, ATG5, ATG7 and promote EMT by suppressing CDH1 in HCC. Additionally, phosphorylated AKT inhibits the activity of FOXO3a by promoting its phosphorylation and binding YWHAZ with FOXO3a, then promoting HCC migration and invasion. In cytoplasm, YWHAZ/FOXO3a complex inhibits the dephosphorylation of phosphorylated FOXO3a and promotes FOXO3a degradation. C. Cryab complexes with YWHAZ and elevates its expression, leading to activation of ERK1/2/Fra-1/slug signaling pathway and then inducing EMT progression by decreasing E-cadherin expression. Moreover, sorafenib response is impaired in this signaling pathway. HCC: hepatocellular carcinoma; TGF-β: transforming growth factor-β; HIF-1α: hypoxia-induced factor-1α; EMT: epithelial-mesenchymal transition; PVTT: portal vein tumor thrombus; Cryab: αB-Crystallin.
